A mathematical model

Compartments: void; chr

Species
- HASPINi [chr]: initial (HASPIN_ic * ((x >= L_has_x3) && (x <= R_has_x4)))
- HASPINa [chr]: initial 0
- PLK1a [chr]: initial (PLK1_ic * PLK1a_frac)
- H3 [chr]: initial ((Histone_ic * ((y < kin_y1) || (y > kin_y2))) + ((Histone_ic * Histone_densadj) * ((y >= kin_y1) && (y <= kin_y2))))
- pH3 [chr]: initial 0
- pKNL1 [chr]: initial 0
- BUB1a [chr]: initial BUB1_ic
- H2A [chr]: initial ((Histone_ic * Havail_arms * ((y < kin_y1) || (y > kin_y2))) + ((Histone_ic * Histone_densadj * Havail_cent) * ((y >= kin_y1) && (y <= kin_y2))))
- pH2A [chr]: initial 0
- SGO1 [chr]: initial SGO1_ic
- pH2A_SGO1 [chr]: initial 0
- CPCi [chr]: initial (CPC_ic * CPCi_frac)
- pH3_CPCi [chr]: initial 0
- pH2A_SGO1_CPCi [chr]: initial 0
- CPCa [chr]: initial (CPC_ic * CPCa_frac)
- pH3_CPCa [chr]: initial 0
- pH2A_SGO1_CPCa [chr]: initial 0
- PLK1i [chr]: initial (PLK1_ic * PLK1i_frac)
- TTKi [chr]: initial (TTK_ic * TTKi_frac)
- pTTKi [chr]: initial 0
- TTKa [chr]: initial (TTK_ic * TTKa_frac)
- pTTKa [chr]: initial 0
- NDC80 [chr]: initial (NDC80_ic * (((x >= R_kin_x1) && (x <= R_kin_x2) && (y >= kin_y1) && (y <= kin_y2)) || ((x >= L_kin_x1) && (x <= L_kin_x2) && (y >= kin_y1) && (y <= kin_y2))))
- pNDC80 [chr]: initial 0
- NDC80_TTKi [chr]: initial 0
- NDC80_pTTKi [chr]: initial 0
- pNDC80_TTKi [chr]: initial 0
- pNDC80_pTTKi [chr]: initial 0
- NDC80_TTKa [chr]: initial 0
- NDC80_pTTKa [chr]: initial 0
- pNDC80_TTKa [chr]: initial 0
- pNDC80_pTTKa [chr]: initial 0
- KNL1 [chr]: initial (KNL1_ic * (((x >= R_kin_x1) && (x <= R_kin_x2) && (y >= kin_y1) && (y <= kin_y2)) || ((x >= L_kin_x1) && (x <= L_kin_x2) && (y >= kin_y1) && (y <= kin_y2))))
- SGO1_CPCi [chr]: initial 0
- SGO1_CPCa [chr]: initial 0
- H3_CPCi [chr]: initial 0
- H3_CPCa [chr]: initial 0
- I [chr]: initial ((Histone_ic * I_arms * ((y < kin_y1) || (y > kin_y2))) + ((Histone_ic * I_cent) * ((y >= kin_y1) && (y <= kin_y2))))
- H3S10rep [chr]: initial Histone_ic
- pH3S10rep [chr]: initial 0
- pKNL1_bub1a [chr]: initial 0
- BUB1a_pknl1 [chr]: initial 0

Reactions
1. HASPIN_activation_PLK1a: HASPINi [chr] => HASPINa [chr]
   modifier: PLK1a [chr]
   rate = ((Vmax * HASPINi) / (Km + HASPINi))
   with Km = KmPLK1 uM, Vmax = (kcatPLK1 * PLK1a) uM.s-1
   in chr
2. HASPIN_deactivation: HASPINa [chr] => HASPINi [chr]
   rate = ((Kf * HASPINa) - (Kr * HASPINi))
   with Kf = kpp s-1, Kr = 0 s-1
   in chr
3. H3_phos_HASPINa: H3 [chr] <=> pH3 [chr]
   modifier: HASPINa [chr]
   rate = ((Vmax * H3) / (Km + H3))
   with Km = KmH3 uM, Vmax = (kcat * HASPINa) uM.s-1, kcat = kcatH3 s-1, KmH3 = 2.391 uM
   in chr
4. pH3_dephos: pH3 [chr] => H3 [chr]
   rate = ((Kf * pH3) - (Kr * H3))
   with Kf = kpp s-1, Kr = 0 s-1
   in chr
5. pKNL1_BUB1a_binding: pKNL1 [chr] + BUB1a [chr] => pKNL1_bub1a [chr] + BUB1a_pknl1 [chr]
   rate = (((Kf * pKNL1) * BUB1a) - ((Kr * pKNL1_bub1a) * BUB1a_pknl1))
   with Kf = kbind s-1.uM-1, Kr = 0 s-1.uM-1
   in chr
6. H2A_phos_BUB1a: H2A [chr] <=> pH2A [chr]
   modifiers: I [chr], BUB1a [chr]
   rate = ((Vmax * H2A) / (Km_app + H2A))
   with Km_app = (KmH2A * (1.0 + (I / KiacH2A))) uM, Vmax = (kcatH2A * BUB1a) uM.s-1, KiacH2A = (((KmH2A * kbind) - kcatH2A) / kbind) uM
   in chr
7. pH2A_dephos: pH2A [chr] => H2A [chr]
   rate = ((Kf * pH2A) - (Kr * H2A))
   with Kf = kpp s-1, Kr = 0 s-1
   in chr
8. BUB1a:pknl1_unbinding: BUB1a_pknl1 [chr] => BUB1a [chr]
   rate = ((Kf * BUB1a_pknl1) - (Kr * BUB1a))
   with Kf = (kbind * Kd) s-1, Kr = 0 s-1, Kd = 0.2 uM
   in chr
9. pH2A_SGO1_binding: pH2A [chr] + SGO1 [chr] <=> pH2A_SGO1 [chr]
   rate = (((Kf * pH2A) * SGO1) - (Kr * pH2A_SGO1))
   with Kf = kbind s-1.uM-1, Kr = (Kf * KdpH2ASgo1) s-1
   in chr
10. pH3_CPCi_binding: CPCi [chr] + pH3 [chr] <=> pH3_CPCi [chr]
   rate = (((Kf * CPCi) * pH3) - (Kr * pH3_CPCi))
   with Kf = kbind s-1.uM-1, Kr = (Kf * KdpH3) s-1
   in chr
11. pH2A:SGO1_CPCi_binding: CPCi [chr] + pH2A_SGO1 [chr] <=> pH2A_SGO1_CPCi [chr]
   rate = (((Kf * CPCi) * pH2A_SGO1) - (Kr * pH2A_SGO1_CPCi))
   with Kf = kbind s-1.uM-1, Kr = (Kf * KdSgo1) s-1
   in chr
12. CPC_cis_activation: CPCi [chr] <=> CPCa [chr]
   rate = ((Kf * CPCi) - (Kr * CPCa))
   with Kf = kcisCPC s-1, Kr = kppCPC s-1
   in chr
13. pH3:CPC_cis_activation: pH3_CPCi [chr] <=> pH3_CPCa [chr]
   rate = ((Kf * pH3_CPCi) - (Kr * pH3_CPCa))
   with Kf = kcisCPC s-1, Kr = kppCPC s-1
   in chr
14. pH2A:SGO1:CPC_cis_activation: pH2A_SGO1_CPCi [chr] <=> pH2A_SGO1_CPCa [chr]
   rate = ((Kf * pH2A_SGO1_CPCi) - (Kr * pH2A_SGO1_CPCa))
   with Kf = kcisCPC s-1, Kr = kppCPC s-1
   in chr
15. CPC_trans_activation_panCPCa: CPCi [chr] <=> CPCa [chr]
   modifiers: H3_CPCa [chr], pH3_CPCa [chr], SGO1_CPCa [chr], pH2A_SGO1_CPCa [chr]
   rate = ((Vmax * CPCi) / (Km + CPCi))
   with Km = KmCPC uM, Vmax = (kcatCPC * (CPCa + H3_CPCa + pH3_CPCa + SGO1_CPCa + pH2A_SGO1_CPCa)) uM.s-1
   in chr
16. pH3:CPC_trans_activation_panCPCa: pH3_CPCi [chr] <=> pH3_CPCa [chr]
   modifiers: CPCa [chr], H3_CPCa [chr], SGO1_CPCa [chr], pH2A_SGO1_CPCa [chr]
   rate = ((Vmax * pH3_CPCi) / (Km + pH3_CPCi))
   with Km = KmCPC uM, Vmax = (kcatCPC * (CPCa + H3_CPCa + pH3_CPCa + SGO1_CPCa + pH2A_SGO1_CPCa)) uM.s-1
   in chr
17. pH2A:SGO1:CPC_trans_activation_panCPCa: pH2A_SGO1_CPCi [chr] <=> pH2A_SGO1_CPCa [chr]
   modifiers: CPCa [chr], H3_CPCa [chr], pH3_CPCa [chr], SGO1_CPCa [chr]
   rate = ((Vmax * pH2A_SGO1_CPCi) / (Km + pH2A_SGO1_CPCi))
   with Km = KmCPC uM, Vmax = (kcatCPC * (CPCa + H3_CPCa + pH3_CPCa + SGO1_CPCa + pH2A_SGO1_CPCa)) uM.s-1
   in chr
18. pH3_CPCa_binding: CPCa [chr] + pH3 [chr] <=> pH3_CPCa [chr]
   rate = (((Kf * CPCa) * pH3) - (Kr * pH3_CPCa))
   with Kf = kbind s-1.uM-1, Kr = (Kf * KdpH3) s-1
   in chr
19. pH2A:SGO1_CPCa_binding: pH2A_SGO1 [chr] + CPCa [chr] <=> pH2A_SGO1_CPCa [chr]
   rate = (((Kf * pH2A_SGO1) * CPCa) - (Kr * pH2A_SGO1_CPCa))
   with Kf = kbind s-1.uM-1, Kr = (Kf * KdSgo1) s-1
   in chr
20. PLK1_activation_panCPCa: PLK1i [chr] <=> PLK1a [chr]
   modifiers: CPCa [chr], H3_CPCa [chr], pH3_CPCa [chr], SGO1_CPCa [chr], pH2A_SGO1_CPCa [chr]
   rate = ((Vmax * PLK1i) / (Km + PLK1i))
   with Km = KmCPCsub uM, Vmax = (kcatCPCsub * (CPCa + H3_CPCa + pH3_CPCa + SGO1_CPCa + pH2A_SGO1_CPCa)) uM.s-1
   in chr
21. PLK1_deactivation: PLK1a [chr] => PLK1i [chr]
   rate = ((Kf * PLK1a) - (Kr * PLK1i))
   with Kf = kpp s-1, Kr = 0 s-1
   in chr
22. TTKi_phos_panCPCa: TTKi [chr] <=> pTTKi [chr]
   modifiers: CPCa [chr], H3_CPCa [chr], pH3_CPCa [chr], SGO1_CPCa [chr], pH2A_SGO1_CPCa [chr]
   rate = ((Vmax * TTKi) / (Km + TTKi))
   with Km = KmCPCsub uM, Vmax = (kcatCPCsub * (CPCa + H3_CPCa + pH3_CPCa + SGO1_CPCa + pH2A_SGO1_CPCa)) uM.s-1
   in chr
23. pTTKi_dephos: pTTKi [chr] => TTKi [chr]
   rate = ((Kf * pTTKi) - (Kr * TTKi))
   with Kf = kpp s-1, Kr = 0 s-1
   in chr
24. TTKa_phos_panCPCa: TTKa [chr] <=> pTTKa [chr]
   modifiers: CPCa [chr], H3_CPCa [chr], pH3_CPCa [chr], SGO1_CPCa [chr], pH2A_SGO1_CPCa [chr]
   rate = ((Vmax * TTKa) / (Km + TTKa))
   with Km = KmCPCsub uM, Vmax = (kcatCPCsub * (CPCa + H3_CPCa + pH3_CPCa + SGO1_CPCa + pH2A_SGO1_CPCa)) uM.s-1
   in chr
25. pTTKa_dephos: pTTKa [chr] => TTKa [chr]
   rate = ((Kf * pTTKa) - (Kr * TTKa))
   with Kf = kpp s-1, Kr = 0 s-1
   in chr
26. NDC80_phos_panCPCa: NDC80 [chr] <=> pNDC80 [chr]
   modifiers: CPCa [chr], H3_CPCa [chr], pH3_CPCa [chr], SGO1_CPCa [chr], pH2A_SGO1_CPCa [chr]
   rate = ((Vmax * NDC80) / (Km + NDC80))
   with Km = KmCPCsub uM, Vmax = (kcatCPCsub * (CPCa + H3_CPCa + pH3_CPCa + SGO1_CPCa + pH2A_SGO1_CPCa)) uM.s-1
   in chr
27. pNDC80_dephos: pNDC80 [chr] => NDC80 [chr]
   rate = ((Kf * pNDC80) - (Kr * NDC80))
   with Kf = kppKT s-1, Kr = 0 s-1
   in chr
28. NDC80_TTKi_binding: NDC80 [chr] + TTKi [chr] <=> NDC80_TTKi [chr]
   rate = (((Kf * NDC80) * TTKi) - (Kr * NDC80_TTKi))
   with Kf = kbind s-1.uM-1, Kr = (Kf * KdNDC80TTK) s-1
   in chr
29. NDC80_pTTKi_binding: NDC80 [chr] + pTTKi [chr] <=> NDC80_pTTKi [chr]
   rate = (((Kf * NDC80) * pTTKi) - (Kr * NDC80_pTTKi))
   with Kf = kbind s-1.uM-1, Kr = (Kf * KdNDC80pTTK) s-1
   in chr
30. pNDC80_TTKi_binding: pNDC80 [chr] + TTKi [chr] <=> pNDC80_TTKi [chr]
   rate = (((Kf * pNDC80) * TTKi) - (Kr * pNDC80_TTKi))
   with Kf = kbind s-1.uM-1, Kr = (Kf * KdNDC80TTK * phiNdc80) s-1
   in chr
31. pNDC80_pTTKi_binding: pNDC80 [chr] + pTTKi [chr] <=> pNDC80_pTTKi [chr]
   rate = (((Kf * pNDC80) * pTTKi) - (Kr * pNDC80_pTTKi))
   with Kf = kbind s-1.uM-1, Kr = (Kf * KdNDC80pTTK * phiNdc80) s-1
   in chr
32. NDC80_TTKa_binding: NDC80 [chr] + TTKa [chr] <=> NDC80_TTKa [chr]
   rate = (((Kf * NDC80) * TTKa) - (Kr * NDC80_TTKa))
   with Kf = kbind s-1.uM-1, Kr = (Kf * KdNDC80TTK) s-1
   in chr
33. NDC80_pTTKa_binding: NDC80 [chr] + pTTKa [chr] <=> NDC80_pTTKa [chr]
   rate = (((Kf * NDC80) * pTTKa) - (Kr * NDC80_pTTKa))
   with Kf = kbind s-1.uM-1, Kr = (Kf * KdNDC80pTTK) s-1
   in chr
34. pNDC80_TTKa_binding: pNDC80 [chr] + TTKa [chr] <=> pNDC80_TTKa [chr]
   rate = (((Kf * pNDC80) * TTKa) - (Kr * pNDC80_TTKa))
   with Kf = kbind s-1.uM-1, Kr = (Kf * KdNDC80TTK * phiNdc80) s-1
   in chr
35. pNDC80_pTTKa_binding: pNDC80 [chr] + pTTKa [chr] <=> pNDC80_pTTKa [chr]
   rate = (((Kf * pNDC80) * pTTKa) - (Kr * pNDC80_pTTKa))
   with Kf = kbind s-1.uM-1, Kr = (Kf * KdNDC80pTTK * phiNdc80) s-1
   in chr
36. NDC80:TTK_cis_activation: NDC80_TTKi [chr] <=> NDC80_TTKa [chr]
   rate = ((Kf * NDC80_TTKi) - (Kr * NDC80_TTKa))
   with Kf = kcisTTK s-1, Kr = kppKT s-1
   in chr
37. pNDC80:TTK_cis_activation: pNDC80_TTKi [chr] <=> pNDC80_TTKa [chr]
   rate = ((Kf * pNDC80_TTKi) - (Kr * pNDC80_TTKa))
   with Kf = kcisTTK s-1, Kr = kppKT s-1
   in chr
38. NDC80:pTTK_cis_activation: pNDC80_pTTKi [chr] <=> pNDC80_pTTKa [chr]
   rate = ((Kf * pNDC80_pTTKi) - (Kr * pNDC80_pTTKa))
   with Kf = kcisTTK s-1, Kr = kppKT s-1
   in chr
39. pNDC80:pTTK_cis_activation: pNDC80_pTTKi [chr] <=> pNDC80_pTTKa [chr]
   rate = ((Kf * pNDC80_pTTKi) - (Kr * pNDC80_pTTKa))
   with Kf = kcisTTK s-1, Kr = kppKT s-1
   in chr
40. NDC80:TTK_trans_activation: NDC80_TTKi [chr] <=> NDC80_TTKa [chr]
   modifiers: TTKa [chr], pTTKa [chr], NDC80_pTTKa [chr], pNDC80_TTKa [chr], pNDC80_pTTKa [chr]
   rate = ((Vmax * NDC80_TTKi) / (Km + NDC80_TTKi))
   with Km = KmTTK uM, Vmax = (kcatTTK * (TTKa + pTTKa + NDC80_TTKa + NDC80_pTTKa + pNDC80_TTKa + pNDC80_pTTKa)) uM.s-1
   in chr
41. pNDC80:TTK_trans_activation: pNDC80_TTKi [chr] <=> pNDC80_TTKa [chr]
   modifiers: TTKa [chr], pTTKa [chr], NDC80_TTKa [chr], NDC80_pTTKa [chr], pNDC80_pTTKa [chr]
   rate = ((Vmax * pNDC80_TTKi) / (Km + pNDC80_TTKi))
   with Km = KmTTK uM, Vmax = (kcatTTK * (TTKa + pTTKa + NDC80_TTKa + NDC80_pTTKa + pNDC80_TTKa + pNDC80_pTTKa)) uM.s-1
   in chr
42. NDC80:pTTK_trans_activation: NDC80_pTTKi [chr] <=> NDC80_pTTKa [chr]
   modifiers: TTKa [chr], pTTKa [chr], NDC80_TTKa [chr], pNDC80_TTKa [chr], pNDC80_pTTKa [chr]
   rate = ((Vmax * NDC80_pTTKi) / (Km + NDC80_pTTKi))
   with Km = KmTTK uM, Vmax = (kcatTTK * (TTKa + pTTKa + NDC80_TTKa + NDC80_pTTKa + pNDC80_TTKa + pNDC80_pTTKa)) uM.s-1
   in chr
43. pNDC80:pTTK_trans_activation: pNDC80_pTTKi [chr] <=> pNDC80_pTTKa [chr]
   modifiers: TTKa [chr], pTTKa [chr], NDC80_TTKa [chr], NDC80_pTTKa [chr], pNDC80_TTKa [chr]
   rate = ((Vmax * pNDC80_pTTKi) / (Km + pNDC80_pTTKi))
   with Km = KmTTK uM, Vmax = (kcatTTK * (TTKa + pTTKa + NDC80_TTKa + NDC80_pTTKa + pNDC80_TTKa + pNDC80_pTTKa)) uM.s-1
   in chr
44. KNL1_phos_panTTK: KNL1 [chr] <=> pKNL1 [chr]
   modifiers: TTKa [chr], pTTKa [chr], NDC80_TTKa [chr], NDC80_pTTKa [chr], pNDC80_TTKa [chr], pNDC80_pTTKa [chr]
   rate = ((Vmax * KNL1) / (Km + KNL1))
   with Km = kmTTKsub uM, Vmax = (kcatTTKsub * (TTKa + pTTKa + NDC80_TTKa + NDC80_pTTKa + pNDC80_TTKa + pNDC80_pTTKa)) uM.s-1
   in chr
45. pKNL1_dephos: pKNL1 [chr] => KNL1 [chr]
   rate = ((Kf * pKNL1) - (Kr * KNL1))
   with Kf = kppKT s-1, Kr = 0 s-1
   in chr
46. TTK_cis_activation: TTKi [chr] <=> TTKa [chr]
   rate = ((Kf * TTKi) - (Kr * TTKa))
   with Kf = kcisTTK s-1, Kr = kpp s-1
   in chr
47. pTTK_cis_activation: pTTKi [chr] <=> pTTKa [chr]
   rate = ((Kf * pTTKi) - (Kr * pTTKa))
   with Kf = kcisTTK s-1, Kr = kpp s-1
   in chr
48. TTKi_phos_PLK1a: TTKi [chr] <=> pTTKi [chr]
   modifier: PLK1a [chr]
   rate = ((Vmax * TTKi) / (Km + TTKi))
   with Km = KmPLK1 uM, Vmax = (kcatPLK1 * PLK1a) uM.s-1
   in chr
49. TTKa_phos_PLK1a: TTKa [chr] <=> pTTKa [chr]
   modifier: PLK1a [chr]
   rate = ((Vmax * TTKa) / (Km + TTKa))
   with Km = KmPLK1 uM, Vmax = (kcatPLK1 * PLK1a) uM.s-1
   in chr
50. TTK_trans_activation: TTKi [chr] <=> TTKa [chr]
   modifiers: pTTKa [chr], NDC80_TTKa [chr], NDC80_pTTKa [chr], pNDC80_TTKa [chr], pNDC80_pTTKa [chr]
   rate = ((Vmax * TTKi) / (Km + TTKi))
   with Km = KmTTK uM, Vmax = (kcatTTK * (TTKa + pTTKa + NDC80_TTKa + NDC80_pTTKa + pNDC80_TTKa + pNDC80_pTTKa)) uM.s-1
   in chr
51. pTTK_trans_activation: pTTKi [chr] <=> pTTKa [chr]
   modifiers: TTKa [chr], NDC80_TTKa [chr], NDC80_pTTKa [chr], pNDC80_TTKa [chr], pNDC80_pTTKa [chr]
   rate = ((Vmax * pTTKi) / (Km + pTTKi))
   with Km = KmTTK uM, Vmax = (kcatTTK * (TTKa + pTTKa + NDC80_TTKa + NDC80_pTTKa + pNDC80_TTKa + pNDC80_pTTKa)) uM.s-1
   in chr
52. KNL1_phos_PLK1a: KNL1 [chr] <=> pKNL1 [chr]
   modifier: PLK1a [chr]
   rate = ((Vmax * KNL1) / (Km + KNL1))
   with Km = KmPLK1 uM, Vmax = (kcatPLK1 * PLK1a) uM.s-1
   in chr
53. HASPIN_activation_panCPCa: HASPINi [chr] <=> HASPINa [chr]
   modifiers: CPCa [chr], H3_CPCa [chr], pH3_CPCa [chr], SGO1_CPCa [chr], pH2A_SGO1_CPCa [chr]
   rate = ((Vmax * HASPINi) / (Km + HASPINi))
   with Km = KmCPCsub uM, Vmax = (kcatCPCsub * (CPCa + H3_CPCa + pH3_CPCa + SGO1_CPCa + pH2A_SGO1_CPCa)) uM.s-1
   in chr
54. SGO1_CPCi_binding: SGO1 [chr] + CPCi [chr] <=> SGO1_CPCi [chr]
   rate = (((Kf * SGO1) * CPCi) - (Kr * SGO1_CPCi))
   with Kf = kbind s-1.uM-1, Kr = (Kf * KdSgo1) s-1
   in chr
55. SGO1:CPCi_pH2A_binding: SGO1_CPCi [chr] + pH2A [chr] <=> pH2A_SGO1_CPCi [chr]
   rate = (((Kf * SGO1_CPCi) * pH2A) - (Kr * pH2A_SGO1_CPCi))
   with Kf = kbind s-1.uM-1, Kr = (Kf * KdpH2ASgo1) s-1
   in chr
56. SGO1_CPCa_binding: SGO1 [chr] + CPCa [chr] <=> SGO1_CPCa [chr]
   rate = (((Kf * SGO1) * CPCa) - (Kr * SGO1_CPCa))
   with Kf = kbind s-1.uM-1, Kr = (Kf * KdSgo1) s-1
   in chr
57. SGO1:CPCa_pH2A_binding: SGO1_CPCa [chr] + pH2A [chr] <=> pH2A_SGO1_CPCa [chr]
   rate = (((Kf * SGO1_CPCa) * pH2A) - (Kr * pH2A_SGO1_CPCa))
   with Kf = kbind s-1.uM-1, Kr = (Kf * KdpH2ASgo1) s-1
   in chr
58. SGO1:CPC_cis_activation: SGO1_CPCi [chr] <=> SGO1_CPCa [chr]
   rate = ((Kf * SGO1_CPCi) - (Kr * SGO1_CPCa))
   with Kf = kcisCPC s-1, Kr = kppCPC s-1
   in chr
59. SGO1:CPC_trans_activation_panCPCa: SGO1_CPCi [chr] <=> SGO1_CPCa [chr]
   modifiers: CPCa [chr], H3_CPCa [chr], pH3_CPCa [chr], pH2A_SGO1_CPCa [chr]
   rate = ((Vmax * SGO1_CPCi) / (Km + SGO1_CPCi))
   with Km = KmCPC uM, Vmax = (kcatCPC * (CPCa + H3_CPCa + pH3_CPCa + SGO1_CPCa + pH2A_SGO1_CPCa)) uM.s-1
   in chr
60. H3_CPCi_binding: H3 [chr] + CPCi [chr] <=> H3_CPCi [chr]
   rate = (((Kf * H3) * CPCi) - (Kr * H3_CPCi))
   with Kf = kbind s-1.uM-1, Kr = (Kf * KdH3) s-1
   in chr
61. H3:CPC_cis_activation: H3_CPCi [chr] <=> H3_CPCa [chr]
   rate = ((Kf * H3_CPCi) - (Kr * H3_CPCa))
   with Kf = kcisCPC s-1, Kr = kppCPC s-1
   in chr
62. H3:CPC_trans_activation_panCPCa: H3_CPCi [chr] <=> H3_CPCa [chr]
   modifiers: CPCa [chr], pH3_CPCa [chr], SGO1_CPCa [chr], pH2A_SGO1_CPCa [chr]
   rate = ((Vmax * H3_CPCi) / (Km + H3_CPCi))
   with Km = KmCPC uM, Vmax = (kcatCPC * (CPCa + H3_CPCa + pH3_CPCa + SGO1_CPCa + pH2A_SGO1_CPCa)) uM.s-1
   in chr
63. H3_CPCa_binding: H3 [chr] + CPCa [chr] <=> H3_CPCa [chr]
   rate = (((Kf * H3) * CPCa) - (Kr * H3_CPCa))
   with Kf = kbind s-1.uM-1, Kr = (Kf * KdH3) s-1
   in chr
64. NDC80:TTKi_phos_panCPCa: NDC80_TTKi [chr] <=> pNDC80_TTKi [chr]
   modifiers: CPCa [chr], H3_CPCa [chr], pH3_CPCa [chr], SGO1_CPCa [chr], pH2A_SGO1_CPCa [chr]
   rate = ((Vmax * NDC80_TTKi) / (Km + NDC80_TTKi))
   with Km = KmCPCsub uM, Vmax = (kcatCPCsub * (CPCa + H3_CPCa + pH3_CPCa + SGO1_CPCa + pH2A_SGO1_CPCa)) uM.s-1
   in chr
65. NDC80:pTTKi_phos_panCPCa: NDC80_pTTKi [chr] <=> pNDC80_pTTKi [chr]
   modifiers: CPCa [chr], H3_CPCa [chr], pH3_CPCa [chr], SGO1_CPCa [chr], pH2A_SGO1_CPCa [chr]
   rate = ((Vmax * NDC80_pTTKi) / (Km + NDC80_pTTKi))
   with Km = KmCPCsub uM, Vmax = (kcatCPCsub * (CPCa + H3_CPCa + pH3_CPCa + SGO1_CPCa + pH2A_SGO1_CPCa)) uM.s-1
   in chr
66. NDC80:pTTKa_phos_panCPCa: NDC80_pTTKa [chr] <=> pNDC80_pTTKa [chr]
   modifiers: CPCa [chr], H3_CPCa [chr], pH3_CPCa [chr], SGO1_CPCa [chr], pH2A_SGO1_CPCa [chr]
   rate = ((Vmax * NDC80_pTTKa) / (Km + NDC80_pTTKa))
   with Km = KmCPCsub uM, Vmax = (kcatCPCsub * (CPCa + H3_CPCa + pH3_CPCa + SGO1_CPCa + pH2A_SGO1_CPCa)) uM.s-1
   in chr
67. pNDC80:TTKi_dephos: pNDC80_TTKi [chr] => NDC80_TTKi [chr]
   rate = ((Kf * pNDC80_TTKi) - (Kr * NDC80_TTKi))
   with Kf = kppKT s-1, Kr = 0 s-1
   in chr
68. NDC80:TTKi_phosalt_panCPCa: NDC80_TTKi [chr] <=> NDC80_pTTKi [chr]
   modifiers: CPCa [chr], H3_CPCa [chr], pH3_CPCa [chr], SGO1_CPCa [chr], pH2A_SGO1_CPCa [chr]
   rate = ((Vmax * NDC80_TTKi) / (Km + NDC80_TTKi))
   with Km = KmCPCsub uM, Vmax = (kcatCPCsub * (CPCa + H3_CPCa + pH3_CPCa + SGO1_CPCa + pH2A_SGO1_CPCa)) uM.s-1
   in chr
69. NDC80:pTTKi_dephos: NDC80_pTTKi [chr] => NDC80_TTKi [chr]
   rate = ((Kf * NDC80_pTTKi) - (Kr * NDC80_TTKi))
   with Kf = kppKT s-1, Kr = 0 s-1
   in chr
70. NDC80:TTKi_phos_PLK1a: NDC80_TTKi [chr] <=> NDC80_pTTKi [chr]
   modifier: PLK1a [chr]
   rate = ((Vmax * NDC80_TTKi) / (Km + NDC80_TTKi))
   with Km = KmPLK1 uM, Vmax = (kcatPLK1 * PLK1a) uM.s-1
   in chr
71. pNDC80:pTTKi_dephos: pNDC80_pTTKi [chr] => NDC80_pTTKi [chr]
   rate = ((Kf * pNDC80_pTTKi) - (Kr * NDC80_pTTKi))
   with Kf = kppKT s-1, Kr = 0 s-1
   in chr
72. pNDC80:pTTKi_dephosalt: pNDC80_pTTKi [chr] => pNDC80_TTKi [chr]
   rate = ((Kf * pNDC80_pTTKi) - (Kr * pNDC80_TTKi))
   with Kf = kppKT s-1, Kr = 0 s-1
   in chr
73. pNDC80:TTKa_dephos: pNDC80_TTKa [chr] => NDC80_TTKa [chr]
   rate = ((Kf * pNDC80_TTKa) - (Kr * NDC80_TTKa))
   with Kf = kppKT s-1, Kr = 0 s-1
   in chr
74. NDC80:TTKa_phosalt_panCPCa: NDC80_TTKa [chr] <=> NDC80_pTTKa [chr]
   modifiers: CPCa [chr], H3_CPCa [chr], pH3_CPCa [chr], SGO1_CPCa [chr], pH2A_SGO1_CPCa [chr]
   rate = ((Vmax * NDC80_TTKa) / (Km + NDC80_TTKa))
   with Km = KmCPCsub uM, Vmax = (kcatCPCsub * (CPCa + H3_CPCa + pH3_CPCa + SGO1_CPCa + pH2A_SGO1_CPCa)) uM.s-1
   in chr
75. NDC80:pTTKa_dephos: NDC80_pTTKa [chr] => NDC80_TTKa [chr]
   rate = ((Kf * NDC80_pTTKa) - (Kr * NDC80_TTKa))
   with Kf = kppKT s-1, Kr = 0 s-1
   in chr
76. NDC80:TTKa_phos_PLK1a: NDC80_TTKa [chr] <=> NDC80_pTTKa [chr]
   modifier: PLK1a [chr]
   rate = ((Vmax * NDC80_TTKa) / (Km + NDC80_TTKa))
   with Km = KmPLK1 uM, Vmax = (kcatPLK1 * PLK1a) uM.s-1
   in chr
77. pNDC80:pTTKa_dephos: pNDC80_pTTKa [chr] => NDC80_pTTKa [chr]
   rate = ((Kf * pNDC80_pTTKa) - (Kr * NDC80_pTTKa))
   with Kf = kppKT s-1, Kr = 0 s-1
   in chr
78. pNDC80:pTTKa_dephosalt: pNDC80_pTTKa [chr] => pNDC80_TTKa [chr]
   rate = ((Kf * pNDC80_pTTKa) - (Kr * pNDC80_TTKa))
   with Kf = kppKT s-1, Kr = 0 s-1
   in chr
79. pNDC80:TTKa_phos_panCPCa: pNDC80_TTKa [chr] <=> pNDC80_pTTKa [chr]
   modifiers: CPCa [chr], H3_CPCa [chr], pH3_CPCa [chr], SGO1_CPCa [chr], pH2A_SGO1_CPCa [chr]
   rate = ((Vmax * pNDC80_TTKa) / (Km + pNDC80_TTKa))
   with Km = KmCPCsub uM, Vmax = (kcatCPCsub * (CPCa + H3_CPCa + pH3_CPCa + SGO1_CPCa + pH2A_SGO1_CPCa)) uM.s-1
   in chr
80. pNDC80:TTKa_phos_PLK1a: pNDC80_TTKa [chr] <=> pNDC80_pTTKa [chr]
   modifier: PLK1a [chr]
   rate = ((Vmax * pNDC80_TTKa) / (Km + pNDC80_TTKa))
   with Km = KmPLK1 uM, Vmax = (kcatPLK1 * PLK1a) uM.s-1
   in chr
81. pNDC80:TTKi_phos_panCPCa: pNDC80_TTKi [chr] <=> pNDC80_pTTKi [chr]
   modifiers: CPCa [chr], H3_CPCa [chr], pH3_CPCa [chr], SGO1_CPCa [chr], pH2A_SGO1_CPCa [chr]
   rate = ((Vmax * pNDC80_TTKi) / (Km + pNDC80_TTKi))
   with Km = KmCPCsub uM, Vmax = (kcatCPCsub * (CPCa + H3_CPCa + pH3_CPCa + SGO1_CPCa + pH2A_SGO1_CPCa)) uM.s-1
   in chr
82. pNDC80:TTKi_phos_PLK1a: pNDC80_TTKi [chr] <=> pNDC80_pTTKi [chr]
   modifier: PLK1a [chr]
   rate = ((Vmax * pNDC80_TTKi) / (Km + pNDC80_TTKi))
   with Km = KmPLK1 uM, Vmax = (kcatPLK1 * PLK1a) uM.s-1
   in chr
83. NDC80:TTKa_phos_panCPCa: NDC80_TTKa [chr] => pNDC80_TTKa [chr]
   modifiers: CPCa [chr], H3_CPCa [chr], pH3_CPCa [chr], SGO1_CPCa [chr], pH2A_SGO1_CPCa [chr]
   rate = ((Vmax * NDC80_TTKa) / (Km + NDC80_TTKa))
   with Km = KmCPCsub uM, Vmax = (kcatCPCsub * (CPCa + H3_CPCa + pH3_CPCa + SGO1_CPCa + pH2A_SGO1_CPCa)) uM.s-1
   in chr
84. H3S10rep_phos_panCPCa: H3S10rep [chr] <=> pH3S10rep [chr]
   modifiers: CPCa [chr], H3_CPCa [chr], pH3_CPCa [chr], SGO1_CPCa [chr], pH2A_SGO1_CPCa [chr]
   rate = ((Vmax * H3S10rep) / (Km + H3S10rep))
   with Km = KmCPCsub uM, Vmax = (kcatCPCsub * (CPCa + H3_CPCa + pH3_CPCa + SGO1_CPCa + pH2A_SGO1_CPCa)) uM.s-1
   in chr
85. pH3S10rep_dephos: pH3S10rep [chr] => H3S10rep [chr]
   rate = ((Kf * pH3S10rep) - (Kr * H3S10rep))
   with Kf = kpp s-1, Kr = 0 s-1
   in chr
86. pKNL1:bub1a_unbinding: pKNL1_bub1a [chr] => pKNL1 [chr]
   rate = ((Kf * pKNL1_bub1a) - (Kr * pKNL1))
   with Kf = (kbind * Kd) s-1, Kr = 0 s-1, Kd = 0.2 uM
   in chr
87. H2A_phos_BUB1a:pknl1: H2A [chr] <=> pH2A [chr]
   modifiers: I [chr], BUB1a_pknl1 [chr]
   rate = ((Vmax * H2A) / (Km_app_kt + H2A))
   with Km_app_kt = (KmH2A_kt * (1.0 + (I / KiacH2A_kt))) uM, Vmax = (kcatH2A_kt * BUB1a_pknl1) uM.s-1, KiacH2A_kt = (((KmH2A_kt * kbind) - kcatH2A_kt) / kbind) uM
   in chr

Parameters
kpp = (kpp_ref * (0.5 + ((SGO1 + pH2A_SGO1 + pH2A_SGO1_CPCi + pH2A_SGO1_CPCa + SGO1_CPCi + SGO1_CPCa) / (SGO1 + pH2A_SGO1 + pH2A_SGO1_CPCi + pH2A_SGO1_CPCa + SGO1_CPCi + SGO1_CPCa + SGO1_ic)))) s-1; HASPIN_ic = (((HASPIN_copiespc * chrN_scaling) / avogadrosnumber) * (mol2umol / (has_vol * cum2liter))) uM; Dimmob = 0 um2.s-1; Dcyt = 1 um2.s-1; PLK1_ic = (((PLK1_copiespc * chrN_scaling) / avogadrosnumber) * (mol2umol / (cyt_vol * cum2liter))) uM; PLK1a_frac = 0.1; kcatCPC = 0.0205 s-1; KmCPC = 82.41 uM; kin_y1 = ((chrH * 0.5) - (kinH * 0.5)) um; chrH = 3.4 um; chrW = 1.3 um; kinH = 0.3 um
kinW = 0.075 um; Histone_ic = (max_nucleosome * 2.0 * nucleosome_acces * condensation_state) uM; kin_y2 = ((chrH * 0.5) + (kinH * 0.5)) um; L_kin_x2 = (x_mid - (KK_disSim / 2.0)) um; x_mid = (chrW / 2.0) um; KK_disRef = 0.575 um; R_kin_x1 = (x_mid + (KK_disSim / 2.0)) um; L_kin_x1 = (x_mid - (KK_disSim / 2.0) - kinW) um; R_kin_x2 = (x_mid + (KK_disSim / 2.0) + kinW) um; Histone_densadj = (KK_disRef / KK_disSim); Dslow_histones = (Da * alpha * ((t + t_step) ^ (alpha - 1.0))) um2.s-1; hasW = 0.1 um
hasH = chrH um; KK_disSim = 0.575 um; kbind = 0.2 uM-1.s-1; kppKT = (kpp_ref * (0.5 + ((SGO1 + pH2A_SGO1 + pH2A_SGO1_CPCi + pH2A_SGO1_CPCa + SGO1_CPCi + SGO1_CPCa) / (SGO1 + pH2A_SGO1 + pH2A_SGO1_CPCi + pH2A_SGO1_CPCa + SGO1_CPCi + SGO1_CPCa + SGO1_ic)))) s-1; KNL1_ic = ((KNL1_copiespc / avogadrosnumber) * (mol2umol / (chr_number * kin_vol * cum2liter))) uM; SGO1_ic = (((SGO1_copiespc * chrN_scaling) / avogadrosnumber) * (mol2umol / (cyt_vol * cum2liter))) uM; KdpH3 = 0.09 uM; CPC_ic = (((CPC_copiespc * chrN_scaling) / avogadrosnumber) * (mol2umol / (cyt_vol * cum2liter))) uM; kcisCPC = 1.07e-07 s-1; PLK1i_frac = (1.0 - PLK1a_frac); TTK_ic = (((TTK_copiespc * chrN_scaling) / avogadrosnumber) * (mol2umol / (cyt_vol * cum2liter))) uM; NDC80_ic = ((NDC80_copiespc / avogadrosnumber) * (mol2umol / (chr_number * kin_vol * cum2liter))) uM
KdNDC80TTK = 8.7 uM; phiNdc80 = 0.1; KdNDC80pTTK = 0.21 uM; kcisTTK = 5e-05 s-1; kcatTTK = 1.5833 s-1; KmTTK = 54 uM; TTKa_frac = 0.1; TTKi_frac = (1.0 - TTKa_frac); KdSgo1 = 0.0528 uM; chr_number = 46; vcell_depth = 1 um; kcatPLK1 = 12 s-1
KmPLK1 = 79 uM; BUB1_ic = (((BUB1_copiespc * chrN_scaling) / avogadrosnumber) * (mol2umol / (cyt_vol * cum2liter))) uM; KdpH2ASgo1 = 0.1 uM; KdH3 = 0.38 uM; t_step = 10 s; alpha = 0.5; Da = 0.001 um2; KiacH2A = (((KmH2A * kbind) - kcatH2A) / kbind) uM; kcatH2A = 1.71 s-1; I_arms = 0.5; I_cent = 0; Havail_arms = (1.0 - I_arms)
Havail_cent = (1.0 - I_cent); chr_vol = (3.1416 * ((chrW / 4.0) ^ 2.0) * chrH) um3; voxelL = 0.5 um; avogadrosnumber = 6.02214e+23 mol-1; mol2umol = 1e+06; cum2liter = 1e-15; CPC_copiespc = 399013; NDC80_copiespc = 292919; kinL = voxelL um; kin_vol = (kinH * (kinW * 2.0) * kinL) um3; KNL1_copiespc = 146459; BUB1_copiespc = 325994
SGO1_copiespc = 476121; TTK_copiespc = 149153; HASPIN_copiespc = 105676; hasL = voxelL um; has_vol = (hasH * hasW * hasL) um3; PLK1_copiespc = 1.30507e+06; max_nucleosome = 400 uM; nucleosome_acces = 0.15; L_has_x3 = (x_mid - (hasW / 2.0)) um; R_has_x4 = (x_mid + (hasW / 2.0)) um; kcatH3 = 0.467 s-1; condensation_state = 1
chrN_scaling = 0.00966955; cyt_vol = ((chrW * voxelL * chrH) - chr_vol) um3; CPCi_frac = (1.0 - CPCa_frac); kcatCPCsub = 0.7 s-1; KmCPCsub = 22.12 uM; kppCPC = 0.00063 s-1; kcatTTKsub = 0.0342 s-1; kmTTKsub = 19.2 uM; CPCa_frac = 0.6; BUB1a_pkln1 = 0 uM; Dslow_kt = (Da_kt * alpha_kt * ((t + t_step) ^ (alpha_kt - 1.0))) um2.s-1; alpha_kt = 0.5
Da_kt = 0.001 um2; KmH2A = 10.4 uM; kpp_ref = 0.01 s-1; kcatH2A_kt = 1.15 s-1; KmH2A_kt = 4.9 uM

This is 006_02_26 CPC_metacentric_relaxed_MCF10A_chr19_PMP1 (Virtual Cell model, repository smgroves/VCell_Analysis).



cloned from '01_06_26 CPC_metacentric_relaxed_MCF10A_chr19_PMP1_CPCactive_newKcat' owned by user smgroves
cloned from '01_03_26 CPC_metacentric_relaxed_MCF10A_chr19_PMP1_CPCactive' owned by user aca9pw
cloned from '06_21_25 CPC_metacentric_relaxed_model' owned by user 234.rosee
cloned from '02_24_25 CPC_metacentric_relaxed_model' owned by user aca9pw
cloned from '10_16_23_CPC_relaxed_RefModel_128x64' owned by user smgroves
cloned from '08_21_23_CPC_relaxed_RefModel_Mps1_phos_Plk1a transactiv' owned by user aca9pw
cloned from 'sam_07_31_23_CPC_model_relaxed_IX_hdiffusion_LineGeometry_.01um' owned by user sampresman
cloned from '07_31_23_CPC_model_relaxed_IX_hdiffusion_LineGeometry_.02um_dslow' owned by user aca9pw
cloned from 'sam_07_17_23_CPC_model_relaxed_IX_hdiffusion_LineGeometry_.02um' owned by user sampresman
cloned from '06_14_23_CPC_model_relaxed_IX_kpps' owned by user aca9pw